Pathway figure: Biosynthetic pathway of cucurbitacins in M
Paper: Allylic hydroxylation of triterpenoids by a plant cytochrome P450 triggers key chemical transformations that produce a variety of bitter compounds. Shohei Takase, et al. J Biol Chem. 2019 Dec 6;294(49):18662-18673. PMC6901325, F1

Caption: Biosynthetic pathway of cucurbitacins in M. charantia. Carbon numbering is shown in the structure of cucurbitadienol (1).
